iAM_Pb448: Glutathione metabolism
Organism: Plasmodium berghei
2 reactions and 5 genes.
The model file names no subsystems; reactions are grouped by the subsystem or pathway that their identifiers have in BiGG, VMH, KEGG or MetaCyc, so a group may be only a fragment of its pathway.

1. Glutathione peridoxase, EC 1.11.1.9
   2 Reduced glutathione + Hydrogen peroxide <=> Oxidized glutathione + 2 H2O  (cytosol)
   Genes: PBANKA_061050 or (PBANKA_122800 or PBANKA_130280 or PBANKA_143080) or PBANKA_121970
   Rhea 16833, 16836; KEGG R00274; MetaNetX MNXR100446

2. Glutathione peroxidase  mitochondria, EC 1.11.1.9
   2 Reduced glutathione + Hydrogen peroxide <=> Oxidized glutathione + 2 H2O  (mitochondria)
   Genes: PBANKA_122800 or PBANKA_130280 or PBANKA_143080
   Rhea 16833, 16836; KEGG R00274; MetaNetX MNXR100446